Reaction: dGMP (MNXM736654) [side 1] = dGMP (MNXM736654) [side 2]
Mass and charge balanced. Transport between compartments.
Compounds:
- dGMP (MNXM736654; chebi:57673), C10H12N5O7P, charge -2, SMILES NC1=NC2=C(N=CN2[C@H]2C[C@H](O)[C@@H](COP(=O)([O-])[O-])O2)C(=O)N1

The same reaction in each source database:
- BiGG: DGMP C10H12N5O7P [endoplasmic reticulum] = DGMP C10H12N5O7P [cytosol]
- BiGG: DGMP C10H12N5O7P [periplasm] = DGMP C10H12N5O7P [extracellular]
- BiGG: DGMP C10H12N5O7P [model boundary] = DGMP C10H12N5O7P [extracellular]
- BiGG: DGMP C10H12N5O7P [cytosol] = DGMP C10H12N5O7P [mitochondrion]
- ModelSEED: dGMP [inside] = dGMP [outside]
- ModelSEED: dGMP [outside] = dGMP [inside]
- VMH: dGMP [cytosol] => dGMP [lysosome]
- VMH: dGMP [mitochondrion] => dGMP [cytosol]

Names: Dgmp transport; DGMP transport via diffusion (extracellular to periplasm); DGMP exchange; Facilitated diffusion; dGMP transport via diffusion (extracellular to periplasm); DGMPtex; dGMP transport via diffusion; TRANS-RXNAVI-26378.ce.brachyexp.DGMP_DGMP

Source identifiers: BiGG DGMPter, BiGG DGMPtex, BiGG EX_dgmp_e, BiGG r0950, ModelSEED rxn08322, ModelSEED rxn29331, VMH HMR_8492, VMH r0950
MetaNetX MNXR153328
